Gibberellin biosynthesis in Vitex agnus-castus (Chaste tree)

Class: Plant hormone biosynthesis

Member: Ent-kaurene synthase TSP4, chloroplastic, gene TPS4, UniProt A0A2K9RFY0, EC 4.2.3.19
  ent-copalyl diphosphate => ent-kaur-16-ene + diphosphate [RHEA:22220] PMID:29315936
  Cofactors: Mg(2+)
  Location: Plastid, chloroplast membrane; Single-pass membrane protein
  Function: Involved in the biosynthesis of labdane-type diterpenoid including cleroda-dienols, and peregrinol lactones and furan derivatives, dopaminergic diterpenoids that can bind to dopamine receptors in the human pituitary gland, have probably ability to lower prolactin levels, and are used to treat menstrual cycle disorders (e.g. premenstrual syndrome and mastodynia) (Probable). Terpene synthase that produces ent-kaurene from ent-copalyl diphosphate (PubMed:29315936).
  Evidence for the pathway: curator inference (PMID:29315936, PMID:30468448)
